Ortholog: denticleless
KEGG ortholog K11790
Symbol: DTL, CDT2, DCAF2

[Functional classification]
* KEGG Orthology (KO) > Brite Hierarchies > Protein families: genetic information processing > Ubiquitin system
* Ubiquitin system > Ubiquitin ligases (E3) > Multi subunit type E3 > Cul4 complex > Target recognizing subunit (DCAF)

[Genes in model organisms]
* Homo sapiens (human): DTL
* Mus musculus (house mouse): Dtl
* Drosophila melanogaster (fruit fly): l(2)dtl
* Caenorhabditis elegans (nematode): cdt-2
* Arabidopsis thaliana (thale cress): AT3G27640
* Rattus norvegicus (rat): Dtl
* Danio rerio (zebrafish): dtl
* Oryza sativa japonica (Japanese rice): 4333813

[References]
* Terai K et al. CRL4(Cdt2) E3 ubiquitin ligase monoubiquitinates PCNA to promote translesion DNA synthesis. Mol Cell 37:143-9 (2010) doi:10.1016/j.molcel.2009.12.018
